Sterols are 12-hydroxylated by CYP8B1
Signed pathway graph from Reactome. Organism: Homo sapiens.
Genes (1): CYP8B1

- 7alpha-hydroxycholest-4-en-3-one activates or gives rise to (+) H2O; TPN; 7alpha,12alpha-dihydroxycholest-4-en-3-one
- H+ activates or gives rise to (+) H2O; TPN; 7alpha,12alpha-dihydroxycholest-4-en-3-one
- O2 activates or gives rise to (+) H2O; TPN; 7alpha,12alpha-dihydroxycholest-4-en-3-one
- TPNH activates or gives rise to (+) H2O; TPN; 7alpha,12alpha-dihydroxycholest-4-en-3-one
- CYP8B1 activates or gives rise to (+) TPN; 7alpha,12alpha-dihydroxycholest-4-en-3-one